Candidate Homo sapiens genes, from OCR of the figure and alias matching: GGPS1, SLC26A4, PTGDS, HAPLN1, SLC6A8

Caption: Carotenoid biosynthetic pathway and expression patterns of carotenoid biosynthetic genes in cotton. The heat map shows the expression patterns of genes in different organs. The RPKM values of each gene are represented by a gradient from low (white) to high (red). R, root; S, stem; L, leaf; P, petal; A, anther; B, bract; C, calyx; F, fibre; O, ovule; DPA, days post anthesis
Paper: Breeding triple‐advantage cottonseed with higher yield, enhanced nutrition, and reduced toxicity by redirecting terpenoid metabolism to astaxanthin. Lu Long, et al. Plant Biotechnol J. 2025 Jul;23(7). PMC12205890, F1
Pathway figure: Carotenoid biosynthetic pathway and expression patterns of carotenoid biosynthetic genes in cotton
